Organism: Homo sapiens
Modification: phosphorylation

Substrates and sites (the sources may list a subunit or partner of the modifying enzyme):
1. [this protein]: Ser189 [KEA; PMID 7839144, 8622669]; Thr193 [KEA; PMID 7839144, 8622669]; Ser218 [HPRD, KEA, PhosphoSite, phosphoELM; PMID 7839144, 8622669]; Thr222 [HPRD, KEA, PhosphoSite, phosphoELM; PMID 7839144, 8622669]; Ser223 [KEA; PMID 7839144, 8622669]; Thr227 [KEA; PMID 7839144, 8622669]
2. MAPK11: Thr180 [NCI-PID, Reactome, dbPTM; PMID 11704645, 14724572, 18291705]; Tyr182 [NCI-PID, Reactome, dbPTM; PMID 11704645, 14724572, 18291705, 18083107, 19369195]
3. MAPK12: Thr183 [BEL-Large-Corpus, HPRD, KEA, NCI-PID, PhosphoNetworks, PhosphoSite, phosphoELM; PMID 11062067, 11238375]; Tyr185 [BEL-Large-Corpus, HPRD, KEA, NCI-PID, PhosphoNetworks, PhosphoSite, dbPTM, phosphoELM; PMID 11062067, 11238375, 18083107, 19413330]
4. MAPK13: Thr180 [NCI-PID, PhosphoSite, SIGNOR, dbPTM; PMID 9790884, 10066767, 9374491]; Tyr182 [NCI-PID, PhosphoSite, SIGNOR, dbPTM; PMID 9790884, 10066767, 18083107, 9374491]
5. MAPK14: Thr180 [HPRD, KEA, NCI-PID, PhosphoSite, Reactome, SIGNOR, dbPTM, phosphoELM; PMID 17322306, 18669648, 18691976, 18767875, 19651622, 20068231, 10781613, 12758252, 15674326, 15735648, 15972258, 16083285, 17192257, 7750576, 8622669, 10734320, 11304531, 11309380, 14970210, 16157584, 16407200, 18291705, 18586681, 7592586, 7693711, 7839144, 7914033, 7997261, 9528766, 9582275, 17081983, 19369195, 19690332, 7535770]; Tyr182 [BEL-Large-Corpus, HPRD, KEA, NCI-PID, PhosphoSite, Reactome, SIGNOR, dbPTM, phosphoELM; PMID 10781613, 15592455, 15659558, 15674326, 15735649, 15972258, 16083285, 16153436, 17081983, 17192257, 18088087, 7750576, 8622669, 10734320, 11304531, 11309380, 14970210, 15212693, 16157584, 16407200, 18291705, 18586681, 7592586, 7693711, 7839144, 7914033, 7997261, 9528766, 9582275, 17389395, 18083107, 18669648, 18691976, 19369195, 19534553, 19690332, 7535770]

Enzyme: MAP2K3
Protein name: Dual specificity mitogen-activated protein kinase kinase 3